Chlorcyclizine H1 Antihistamine Smooth Muscle Relaxation Action Pathway (SMP0174931, PW176617)

Organism: Homo sapiens
Category: Metabolite Pathway / Drug Action

Proteins
Protein kinase C alpha type (PRKCA, P17252); Myosin light chain kinase, smooth muscle (MYLK, Q15746); Histamine H1 receptor (HRH1, P35367); Voltage-dependent P/Q-type calcium channel subunit alpha-1A (CACNA1A, O00555); Voltage-dependent L-type calcium channel subunit beta-1 (CACNB1, Q02641); Voltage-dependent calcium channel subunit alpha-2/delta-2 (CACNA2D2, Q9NY47); Inositol 1,4,5-trisphosphate receptor type 1 (ITPR1, Q14643); Myosin light chain 3 (MYL3, P08590); Calmodulin-1 (CALM1, P0DP23); Phospholipase; Calmodulin; Kinase

Genes in the diagram
GNAQ, PLCB1, PPP1CB

Compounds and other labels in the diagram
Calcium; Chlorcyclizine; diacylglycerol; Histamine; Inhibition; Inositol 1,4,5-trisphosphate; Magnesium; Manganese; Phosphatidylinositol 4,5-bisphosphate; Protein

Summary
Chlorcyclizine is an H1 antihistamine. H1-antihistamines interfere with the agonist action of histamine at the H1 receptor and are administered to attenuate inflammatory process in order to treat conditions such as allergic rhinitis, allergic conjunctivitis, and urticaria. H1-antihistamines act on H1 receptors in T-cells to inhibit the immune response, in blood vessels to constrict dilated blood vessels, and in smooth muscles of lungs and intestines to relax those muscles. H1-antihistamines interfere with the agonist action of histamine at the H1 receptor and are administered to attenuate inflammatory process in order to treat conditions such as allergic rhinitis, allergic conjunctivitis, and urticaria. H1-antihistamines act on H1 receptors in T-cells to inhibit the immune response, in blood vessels to constrict dilated blood vessels, and in smooth muscles of lungs and intestines to relax those muscles. Allergies causes blood vessel dilation which causes swelling (edema) and fluid leakage. Chlorcyclizine also inhibits the H1 histamine receptor on bronchiole smooth muscle myocytes. This normally activates the Gq signalling cascade which activates phospholipase C which catalyzes the production of Inositol 1,4,5-trisphosphate (IP3) and Diacylglycerol (DAG). Because of the inhibition, IP3 doesn't activate the release of calcium from the sarcoplasmic reticulum, and DAG doesn't activate the release of calcium into the cytosol of the endothelial cell. This causes a low concentration of calcium in the cytosol, and it, therefore, cannot bind to calmodulin.Calcium bound calmodulin is required for the activation of myosin light chain kinase. This prevents the phosphorylation of myosin light chain 3, causing an accumulation of myosin light chain 3. This causes muscle relaxation, opening up the bronchioles in the lungs, making breathing easier.

References
PMID 29126136, PMID 17139284, PMID 17016423, PMID 26499181, PMID 6385987, PMID 7925473, PMID 12508121, PMID 3417683, PMID 3357795, PMID 2789520, PMID 11118617, PMID 10760467, PMID 9628581, PMID 10198165, PMID 8575746